KCNA1-KCNA2-KCNAB2 complex
Homo sapiens, CORUM

Axonal K1 channels involved in normal spinal cord function are candidate targets for therapeutics, which improve sensorimotor function in spinal cord injury. Kv1.1, Kv1.2, and Kvb2 form heteromultimeric complexes at juxtaparanodal zones in myelinated fibers. The same complexes are also present in paranodal regions of some spinal cord axons, and staining with antibodies against Caspr, a component of the paranodal axoglial junction, overlaps with these paranodal K1 channels. This latter observation suggests a unique role for these channels in normal spinal cord function and may provide an explanation for the sensitivity of spinal cord to K1 channel blockers.

Synonyms: Kv1.1-Kv1.2-Kvb2 complex
Functions: voltage-gated potassium channel activity; potassium channel activity; voltage-gated potassium channel complex; potassium channel complex; potassium ion transmembrane transport
Cell line: adult human spinal cord
Purification: coimmunoprecipitation; fluorescence technology
Reference: PMID 11086297

Subunits (3):
- KCNAB2 (potassium voltage-gated channel subfamily A regulatory beta subunit 2): Voltage-gated potassium channel subunit beta-2
- KCNA2 (potassium voltage-gated channel subfamily A member 2): Potassium voltage-gated channel subfamily A member 2
- KCNA1 (potassium voltage-gated channel subfamily A member 1): Potassium voltage-gated channel subfamily A member 1
